Pathway: isopentenyl diphosphate biosynthesis via DXP pathway
Organism: Syntrophobacter fumaroxidans (strain DSM 10017 / MPOB)

Class: Isoprenoid biosynthesis

Sub-pathway: isopentenyl diphosphate from 1-deoxy-D-xylulose 5-phosphate
Step 2 of 6: 2-C-methyl-D-erythritol 4-phosphate cytidylyltransferase, gene ispD (Sfum_1637), UniProt A0LIS2, EC 2.7.7.60
  2-C-methyl-D-erythritol 4-phosphate + CTP + H(+) = 4-CDP-2-C-methyl-D-erythritol + diphosphate [RHEA:13429]
  Function: Catalyzes the formation of 4-diphosphocytidyl-2-C-methyl-D-erythritol from CTP and 2-C-methyl-D-erythritol 4-phosphate (MEP).
  Evidence for the pathway: by sequence model
Step 3 of 6: 4-diphosphocytidyl-2-C-methyl-D-erythritol kinase, gene ispE (Sfum_3651), UniProt A0LPG9, EC 2.7.1.148
  4-CDP-2-C-methyl-D-erythritol + ATP = 4-CDP-2-C-methyl-D-erythritol 2-phosphate + ADP + H(+) [RHEA:18437]
  Evidence for the pathway: by sequence model
Step 4 of 6: 2-C-methyl-D-erythritol 2,4-cyclodiphosphate synthase, gene ispF (Sfum_1636), UniProt A0LIS1, EC 4.6.1.12
  4-CDP-2-C-methyl-D-erythritol 2-phosphate = 2-C-methyl-D-erythritol 2,4-cyclic diphosphate + CMP [RHEA:23864]
  Cofactors: a divalent metal cation
  Function: Involved in the biosynthesis of isopentenyl diphosphate (IPP) and dimethylallyl diphosphate (DMAPP), two major building blocks of isoprenoid compounds. Catalyzes the conversion of 4-diphosphocytidyl-2-C-methyl-D-erythritol 2-phosphate (CDP-ME2P) to 2-C-methyl-D-erythritol 2,4-cyclodiphosphate (ME-CPP) with a corresponding release of cytidine 5-monophosphate (CMP).
  Evidence for the pathway: by sequence model
